Pathway figure: As-IV protects against endothelial dysfunction via inhibition of P2X7R regulated P38 MAPK signaling pathway
Paper: Protective Effect of Astragaloside IV on High Glucose-Induced Endothelial Dysfunction via Inhibition of P2X7R Dependent P38 MAPK Signaling Pathway. Bin Leng, et al. Oxid Med Cell Longev. 2020;2020:5070415. PMC7512101, F9
